A biosynthetic gene cluster
Organism: Aspergillus oryzae RIB40 (NCBI taxon 510516)
Biosynthetic class: PKS
Locus: AP007175.1, positions 110000-122000
Annotation: completeness unknown, quality questionable.

Genes, in cluster order
AO090010000047 (BAE65964.1; 423 aa, + strand). predicted role: biosynthetic, additional
AO090010000048 (BAE65965.1; 2121 aa, + strand). predicted role: biosynthetic; domain order SAT - PKS_KS(Iterative-KS) - PKS_AT - PT - PP-binding - ACP - Thioesterase
AO090010000049 (BAE65966.1; 387 aa, + strand)

References: PMID 22447538, doi:10.1002/cbic.201200107

This cluster makes 8-methyldiaporthin (MIBiG BGC0002236).

Compounds
8-methyldiaporthin: SMILES O=C1OC(C[C@@H](O)C)=CC2=CC(OC)=CC(OC)=C21